theaflavin
Rattus norvegicus, Comparative Toxicogenomics Database, MeSH C056068

Interactions in context:
- theaflavin inhibits the reaction [Tetrachlorodibenzodioxin binds to and affects the activity of AHR protein] (PMID 15914905)
- theaflavin inhibits the reaction [Cisplatin results in increased expression of ALB protein] (PMID 39978533)
- theaflavin inhibits the reaction [Cisplatin results in increased expression of BAX protein] (PMID 39978533)
- theaflavin inhibits the reaction [Cisplatin results in decreased expression of BCL2 protein] (PMID 39978533)
- theaflavin inhibits the reaction [Cisplatin results in increased activity of CASP3 protein] (PMID 39978533)
- theaflavin inhibits the reaction [Cisplatin results in decreased activity of CAT protein] (PMID 39978533)
- [theaflavin co-treated with theaflavine gallate co-treated with theaflavin-3,3'-digallate] inhibits the reaction [Tobacco Smoke Pollution results in increased expression of and results in increased phosphorylation of EGFR protein] (PMID 21475988)
- [theaflavin co-treated with theaflavine gallate co-treated with theaflavin-3,3'-digallate] inhibits the reaction [Tobacco Smoke Pollution results in increased expression of EGFR mRNA] (PMID 21475988)
- theaflavin inhibits the reaction [Cisplatin results in increased acetylation of FOXO3 protein] (PMID 39978533)
- theaflavin inhibits the reaction [Cisplatin results in increased expression of HAVCR1 protein] (PMID 39978533)
- theaflavin inhibits the reaction [Cisplatin results in decreased expression of HMOX1 protein] (PMID 39978533)
- theaflavin inhibits the reaction [Cisplatin results in increased expression of IL6 protein] (PMID 39978533)
- theaflavin inhibits the reaction [Cisplatin results in increased activity of MPO protein] (PMID 39978533)
- [theaflavin co-treated with theaflavine gallate co-treated with theaflavin-3,3'-digallate] inhibits the reaction [Tobacco Smoke Pollution results in increased expression of and results in increased phosphorylation of MUC5AC protein] (PMID 21475988)
- [theaflavin co-treated with theaflavine gallate co-treated with theaflavin-3,3'-digallate] inhibits the reaction [Tobacco Smoke Pollution results in increased expression of MUC5AC mRNA] (PMID 21475988)
- theaflavin inhibits the reaction [Cisplatin results in decreased expression of NFE2L2 protein] (PMID 39978533)
- theaflavin inhibits the reaction [theaflavin inhibits the reaction [Cisplatin results in decreased expression of NFE2L2 protein]] (PMID 39978533)
- theaflavin inhibits the reaction [Cisplatin results in increased acetylation of and affects the localization of RELA protein] (PMID 39978533)
- theaflavin inhibits the reaction [Cisplatin results in decreased expression of SIRT1 protein] (PMID 39978533)
- theaflavin inhibits the reaction [Cisplatin results in increased expression of TNF protein] (PMID 39978533)
- theaflavin inhibits the reaction [Cisplatin results in increased acetylation of TP53 protein] (PMID 39978533)

Effects on cell and tissue processes:
- theaflavin inhibits the reaction [[Cisplatin results in decreased catalase activity] which results in decreased activity of CAT protein], in Kidney (PMID 39978533)
- theaflavin inhibits the reaction [[Cisplatin affects creatinine metabolic process] which results in increased abundance of Creatinine], in Serum (PMID 39978533)
- theaflavin inhibits the reaction [[Cisplatin results in increased DNA modification] which results in increased abundance of 8-Hydroxy-2'-Deoxyguanosine], in Kidney (PMID 39978533)
- theaflavin inhibits the reaction [Cisplatin results in decreased glomerular filtration], in Kidney (PMID 39978533)
- theaflavin inhibits the reaction [Cisplatin results in decreased glutathione peroxidase activity], in Kidney (PMID 39978533)
- theaflavin inhibits the reaction [[Cisplatin results in increased leukocyte migration involved in inflammatory response] which results in increased activity of MPO protein], in Kidney Tubules (PMID 39978533)
- theaflavin inhibits the reaction [[Cisplatin results in increased lipid oxidation] which results in increased abundance of Malondialdehyde], in Kidney (PMID 39978533)
- theaflavin inhibits the reaction [Cisplatin results in increased necrotic cell death], in Kidney Tubules (PMID 39978533)
- theaflavin inhibits the reaction [Cisplatin results in decreased superoxide dismutase activity], in Kidney (PMID 39978533)
